ATM-dependent DNA Damage Response
Scorpins in the DNA Damage Response. Dario Palmieri, et al. Int J Mol Sci. 2018 Jun;19(6):1794. PMC6032341, Figure 3

Potential action mechanism of RANBP9 in ATM-dependent DDR. In RANBP9 (red) expressing cells and in the absence of DNA damage (left panel, top), RANBP9 protein shuttles between the nucleus and the cytoplasm. Upon DNA damage such as IR and DNA-damaging drugs (left panel, bottom), ATM is activated and enhances RANBP9 nuclear accumulation through its phosphorylation, potentially with other cytoplasmic partners (purple). This event potentially leads to enhanced KAT5-dependent ATM acetylation, a marker of its full activation. For this reason, RANBP9-expressing cells activate an efficient ATM signaling pathway, resulting in efficient DNA repair and survival to genotoxic stress. Conversely, when RANBP9 expression is reduced, the full activation of ATM is impaired, leading to inefficient DNA repair and sensitivity to DNA damaging agents.

Text mining of the figure suggests these Homo sapiens genes: RANBP9, ATM, KAT5
